Pathway: D-alanine biosynthesis
Organism: Chlorobaculum tepidum (strain ATCC 49652 / DSM 12025 / NBRC 103806 / TLS) (Chlorobium tepidum)

Class: Amino-acid biosynthesis

Sub-pathway: D-alanine from L-alanine
Step 1 of 1: Alanine racemase, gene alr (CT1922), UniProt Q8KB67, EC 5.1.1.1
  L-alanine = D-alanine [RHEA:20249]
  Cofactors: pyridoxal 5'-phosphate
  Evidence for the pathway: by sequence model
